Organism: Aeromonas hydrophila subsp. hydrophila (strain ATCC 7966 / DSM 30187 / BCRC 13018 / CCUG 14551 / JCM 1027 / KCTC 2358 / NCIMB 9240 / NCTC 8049)

Member: Phosphatidylglycerol--prolipoprotein diacylglyceryl transferase, gene lgt (AHA_0674), UniProt A0KG31, EC 2.5.1.145
  L-cysteinyl-[prolipoprotein] + a 1,2-diacyl-sn-glycero-3-phospho-(1'-sn-glycerol) = an S-1,2-diacyl-sn-glyceryl-L-cysteinyl-[prolipoprotein] + sn-glycerol 1-phosphate + H(+) [RHEA:56712]
  Location: Cell inner membrane; Multi-pass membrane protein
  Evidence for the pathway: by sequence model

Pathway: lipoprotein biosynthesis (diacylglyceryl transfer) (protein modification) in Aeromonas hydrophila subsp. hydrophila (strain ATCC 7966 / DSM 30187 / BCRC 13018 / CCUG 14551 / JCM 1027 / KCTC 2358 / NCIMB 9240 / NCTC 8049).
